# MyoD family inhibitor
KEGG ortholog K28403
Symbol: MDFI

## Genes in model organisms
* Homo sapiens (human): MDFI
* Rattus norvegicus (rat): Mdfi
